An enzyme

Name of this enzyme: Deleted entry
EC 2.4.1.3
Class: Transferases > Glycosyltransferases > Hexosyltransferases

Comment:
Deleted entry: amylomaltase. Now included with EC 2.4.1.25, 4-alpha-glucanotransferase

History:
EC 2.4.1.3 created 1961, deleted 1972
